7-cyano-7-deazaguanine biosynthesis in Acaryochloris marina (strain MBIC 11017)

Class: Purine metabolism

Member: 7-cyano-7-deazaguanine synthase, gene queC (AM1_2344), UniProt B0C253, EC 6.3.4.20
  7-carboxy-7-carbaguanine + NH4(+) + 2 ATP => 7-cyano-7-carbaguanine + 2 AMP + 2 diphosphate + 2 H(+) [RHEA:27982]
  7-carboxy-7-carbaguanine + ATP + H(+) => 7-carboxyadenylyl-7-carbaguanine + diphosphate [RHEA:85175]
  7-carboxyadenylyl-7-carbaguanine + NH4(+) => 7-amido-7-carbaguanine + AMP + 2 H(+) [RHEA:85179]
  7-amido-7-carbaguanine + ATP => 7-iminomethyladenylyl-7-carbaguanine + diphosphate [RHEA:85183]
  7-iminomethyladenylyl-7-carbaguanine => 7-cyano-7-carbaguanine + AMP + H(+) [RHEA:85187]
  Cofactors: Zn(2+)
  Function: Catalyzes the ATP-dependent conversion of 7-carboxy-7-deazaguanine (CDG) to 7-cyano-7-deazaguanine (preQ(0)).
  Evidence for the pathway: by sequence model
